Reaction: DNA 2,6-diamino-5-formamido-3,4-dihydro-4-oxopyrimidine (MNXM1101293) = DNA containing guanine (MNXM1103626) + H2O (WATER)
Mass and charge balanced.

The same reaction in each source database:
- KEGG: DNA 2,6-diamino-5-formamido-3,4-dihydro-4-oxopyrimidine <=> DNA containing guanine + H2O

Names: purine imidazole-ring cyclase
EC numbers: 4.3.2.4 (purine imidazole-ring cyclase)
Source identifiers: KEGG R08403
MetaNetX MNXR189207
